ARL-15849
Type: peptide

Targets:
CCK1 receptor [Cckar] (agonist, full agonist; pKi 10.5; rat; PMID 9476993)
CCK2 receptor [Cckbr] (agonist, full agonist; pKi 6.6; rat; PMID 9476993)